Transport in Pseudomonas aeruginosa UCBPP-PA14
Subsystem of Pseudomonas aeruginosa PA14 (BioModels MODEL2205090001), a genome-scale metabolic model of Pseudomonas aeruginosa UCBPP-PA14. It holds 22 reactions and 50 genes.
The model assigns no subsystems; reactions are grouped by the KEGG pathway of their KEGG reaction, so a group may be only a fragment of its pathway.

- Malonate [extracellular space] + Sodium [extracellular space] <=> Malonate [cytosol] + Sodium [cytosol]. transport of malonate [extraorganism-cytosol](secondary symport), encoded by PA14_02630 and PA14_02640.
- D-Mannitol [extracellular space] + H2O [cytosol] + ATP [cytosol] => D-Mannitol [cytosol] + H+ [cytosol] + Phosphate [cytosol] + ADP [cytosol]. D-mannitol transport via ABC system (EC 3.6.3.-), encoded by PA14_34420 and PA14_34410 and PA14_34390 and PA14_34370.
- trans-4-Hydroxy-L-proline [extracellular space] + H2O [cytosol] + ATP [cytosol] <=> trans-4-Hydroxy-L-proline [cytosol] + H+ [cytosol] + Phosphate [cytosol] + ADP [cytosol]. rJB00232 (EC 3.6.3.32), encoded by PA14_67270 and PA14_67280 and PA14_67300.
- L-alanylglycine [extracellular space] + H2O [cytosol] + ATP [cytosol] => L-alanylglycine [cytosol] + H+ [cytosol] + Phosphate [cytosol] + ADP [cytosol]. Dipeptide transport via ABC system (ala-gly) (EC 3.6.3.23, 3.A.1.5.-), encoded by PA14_58440 and PA14_58450 and PA14_58470 and PA14_58490.
- Itaconate [extracellular space] + 2 H+ [extracellular space] <=> Itaconate [cytosol] + 2 H+ [cytosol]. Itaconate transport via proton symport, encoded by PA14_52840 and PA14_52820 and PA14_52810.
- H2O [cytosol] + ATP [cytosol] + D-Sorbitol [extracellular space] <=> Sorbitol [cytosol] + H+ [cytosol] + Phosphate [cytosol] + ADP [cytosol]. rJB00222 (EC 3.6.3.-), encoded by PA14_34370 and PA14_34390 and PA14_34410 and PA14_34420.
- gly-glu-L [extracellular space] + H2O [cytosol] + ATP [cytosol] => H+ [cytosol] + Phosphate [cytosol] + ADP [cytosol] + gly-glu-L [cytosol]. Dipeptide transport via ABC system (gly-glu), encoded by PA14_58440 and PA14_58450 and PA14_58470 and PA14_58490.
- gly-pro-L [extracellular space] + H2O [cytosol] + ATP [cytosol] => H+ [cytosol] + Phosphate [cytosol] + ADP [cytosol] + gly-pro-L [cytosol]. Dipeptide transport via ABC system (gly-pro-L) (EC 3.A.1.5.-), encoded by PA14_58440 and PA14_58450 and PA14_58470 and PA14_58490.
- 2-heptyl-3-hydroxy-4-quinolone [cytosol] <=> 2-heptyl-3-hydroxy-4-quinolone [extracellular space]. PQS release, no gene assigned.
- ATP [cytosol] + H2O [cytosol] + Phosphonate [extracellular space] => ADP [cytosol] + Phosphate [cytosol] + Phosphonate [cytosol] + H+ [cytosol]. phosphonate transport via ABC system (EC 2.7.8.37, 3.6.3.28), encoded by (PA14_21160 and PA14_21175 and PA14_21150 and PA14_21140) or (PA14_20400 and PA14_20420) or (PA14_20300 and PA14_20320 and PA14_20330).
- MOPS [extracellular space] + H2O [cytosol] + ATP [cytosol] => MOPS [cytosol] + H+ [cytosol] + Phosphate [cytosol] + ADP [cytosol]. MOPS transport via ABC system (EC 3.6.3.-), encoded by (PA14_02330 and PA14_02340) or (PA14_34770 and PA14_34780 and PA14_34790) or (PA14_19520 and PA14_19510 and PA14_19500) or (PA14_19570 and PA14_19580).
- Acetylated Alginate [cytosol] <=> Acetylated Alginate [extracellular space]. Alginate production outer membrane protein, encoded by PA14_18510.
- Prenol-45n teichoic acid + Peptidoglycan polymer (n subunits) (Pseudomonas aeruginosa) <=> glycerol teichoic acid (n=45), linked, unsubstituted + Undecaprenyl phosphate in the cytosol. Teichoic acid (unsubstituted) export (EC 3.6.3.40), encoded by PA14_71940 and PA14_71960.
- Prenol-45n teichoic acid-alanine substituted + Peptidoglycan polymer (n subunits) (Pseudomonas aeruginosa) <=> glycerol teichoic acid (n=45), linked, D-ala substituted + Undecaprenyl phosphate in the cytosol. Teichoic acid (D-alanine substituted) export (EC 3.6.3.40), encoded by PA14_71940 and PA14_71960.
- Prenol-45n teichoic acid-glucose substituted + Peptidoglycan polymer (n subunits) (Pseudomonas aeruginosa) <=> glycerol teichoic acid (n=45), linked, glucose substituted + Undecaprenyl phosphate in the cytosol. Teichoic acid (glucose substituted) export (EC 3.6.3.40), encoded by PA14_71940 and PA14_71960.
- cis-2-Decenoic acid [cytosol] => cis-2-Decenoic acid [extracellular space]. rJB00285, encoded by Unassigned.
- L-methionine - R-oxide [extracellular space] + H2O [cytosol] + ATP [cytosol] => L-methionine - R-oxide [cytosol] + H+ [cytosol] + Phosphate [cytosol] + ADP [cytosol]. L-methionine R-oxide transport via ABC system, encoded by PA14_34260 and PA14_34270 and PA14_34280.
- Citraconate [extracellular space] + Sodium [extracellular space] <=> Citraconate [cytosol] + Sodium [cytosol]. rJB00237, encoded by (PA14_52840 and PA14_52820 and PA14_52810) or (PA14_68290 and PA14_68280 and PA14_68260).
- cis,cis-Muconate [extracellular space] + H+ [extracellular space] <=> H+ [cytosol] + Cis,cis-Muconate [cytosol]. muconate transport in via proton symport, encoded by PA14_51150.
- H+ [periplasm] + Thiamin [periplasm] <=> H+ [cytosol] + Thiamin [cytosol]. THMtpp, encoded by PA14_05790 or PA14_06230.
- Citrate [periplasm] + H+ [periplasm] + Magnesium [periplasm] => Citrate [cytosol] + H+ [cytosol] + Magnesium [cytosol]. Citrate-Mg2+:H+ symporter, encoded by PA14_72170.
- H+ [extracellular space] + L-Asparagine [extracellular space] <=> H+ [cytosol] + L-Asparagine [cytosol]. L-asparagine transport in via proton symport, encoded by PA14_04210.

Genes: PA14_02630, PA14_02640, PA14_34420, PA14_34410, PA14_34390, PA14_34370, PA14_67270, PA14_67280, PA14_67300, PA14_58440, PA14_58450, PA14_58470, PA14_58490, PA14_52840, PA14_52820, PA14_52810, PA14_21160, PA14_21175, PA14_21150, PA14_21140, PA14_20400, PA14_20420, PA14_20300, PA14_20320, PA14_20330, PA14_02330, PA14_02340, PA14_34770, PA14_34780, PA14_34790, PA14_19520, PA14_19510, PA14_19500, PA14_19570, PA14_19580, PA14_18510, PA14_71940, PA14_71960, Unassigned, PA14_34260, PA14_34270, PA14_34280, PA14_68290, PA14_68280, PA14_68260, PA14_51150, PA14_05790, PA14_06230, PA14_72170, PA14_04210